Ubiquitin-mediated regulation of the core Wnt pathway components APC, Axin and Beta-catenin
The various roles of ubiquitin in Wnt pathway regulation. Daniele VF Tauriello, et al. Cell Cycle. 2010 Sep 15;9(18):3700-3709. PMC3047798, F1

Ubiquitin-mediated regulation of the core Wnt pathway components APC, Axin and β-catenin. Binding of Wnt to its receptors Frizzled and Lrp5/6 induces recruitment of cytoplasmic proteins including Dvl and Axin. The resulting signaling complex inhibits the constitutive degradation of β-catenin, leading to its translocation to the nucleus (N) and activation of Tcf/Lef target genes. In the absence of Wnt, cytoplasmic β-catenin is phosphorylated by the Axin-APC-GSK3β-CK1 complex. Phospho-β-catenin is subjected to SCFβ-TrCP E3 ligase-mediated polyubiquitylation and proteasomal degradation. Both Axin and APC can undergo ubiquitin-mediated proteolysis and regulate each other's stability. Axin ubiquitylation and degradation is promoted by phosphorylation and poly-ADP-ribosylation (PARsylation). The CSN, which binds and stimulates SCFβ-TrCP activity, includes DUB enzyme Usp15 that protects APC from degradative ubiquitylation. An alternative Wnt-responsive degradation pathway for cytosolic β-catenin is mediated by Jade-1, a ubiquitin ligase that is found primarily in the nucleus and that depends on the tumor suppressor pVHL. Independent of Wnt signaling, cytosolic β-catenin levels are regulated by p53-activated Siah-1 in response to DNA damage. The pool of β-catenin that is associated to adherence junctions (AJ) can also be targeted for ubiquitin-mediated degradation, the involved E3 ligases are Hakai and Ozz-E3. DUB enzyme Trabid is a positive regulator of downstream Wnt-induced transcription and removes K63-linked polyubiquitylation of APC. Filled arrowheads point out enzyme-substrate connection; open arrowheads: positive regulation. Dashed lines indicate protein movement.

Possible Homo sapiens genes, matched automatically to the figure's text: LRP5, LRP6, USP15, APC, CTNNB1, SIAH1, TNKS
